Pathway figure: Brain-Derived Neurotrophic Factor in Brain Disorders: Focus on Neuroinflammation.
Paper: Brain-Derived Neurotrophic Factor in Brain Disorders: Focus on Neuroinflammation. Bruno Lima Giacobbo, et al. Mol Neurobiol. 2019;56(5):3295-3312. PMC6476855, F1
Possible Homo sapiens genes, matched automatically to the figure's text: BDNF, MYD88, SRC, EGF, MTOR

Caption: BDNF induces survival-related signaling mechanisms: BDNF induces survival-related signaling mechanisms: In physiological conditions, binding of BDNF to TrkB receptor in either paracrine or autocrine signaling elicits three distinct downstream pathways. BDNF-dependent phospholipase C-gamma (PLC-γ) can induce short-term signaling by increasing Ca2+ neuronal response and inhibit inflammatory-dependent apoptosis cascade (dashed lines) by inhibition of glycogen synthase kinase 3-beta (GSK-3β). Induction of phosphatidylinositol 3-Phosphate (PI3K) induces transcription of BDNF mRNA by activating mTOR-dependent translation of BDNF. Additionally, BDNF can modulate gene regulation by activating NF-κB and CREB transcription factors by inducing Akt and Erk downstream pathways, respectively. Gene modulation induces neuronal survival, growth, long-term potentiation (LTP), and de novo expression of BDNF. In addition, BDNF-independent transactivation of TrkB can also play an important role in the neurotrophic pathway regulation by factors, such as adenosine, zinc, epidermal growth factor (EGF), glucocorticoids, and pituitary adenylate-cyclase-activating polypeptide (PACAP), further enhancing TrkB signaling in the synapse
